RHEA:32155: S-adenosylmethionine:tRNA ribosyltransferase-isomerase (part 1 of 3)

Enzyme classification: EC 2.4.99.17, S-adenosylmethionine:tRNA ribosyltransferase-isomerase
Equation: 7-aminomethyl-7-carbaguanosine(34) in tRNA + S-adenosyl-L-methionine = epoxyqueuosine(34) in tRNA + adenine + L-methionine + 2 H(+)
Left side:
- 7-aminomethyl-7-carbaguanosine(34) in tRNA: GENERIC:10342; reactive part 7-aminomethyl-7-carbaguanine 5'-phosphate residue (CHEBI:82833, position 34)
- S-adenosyl-L-methionine [S-adenosyl-L-methionine zwitterion]: CHEBI:59789; formula C15H23N6O5S, charge 1; SMILES C[S+](CC[C@H]([NH3+])C(=O)[O-])C[C@H]1O[C@@H](n2cnc3c(N)ncnc32)[C@H](O)[C@@H]1O
Right side:
- epoxyqueuosine(34) in tRNA: GENERIC:18582; reactive part epoxyqueuosine 5'-phosphate residue (CHEBI:194443, position 34)
- adenine: CHEBI:16708; formula C5H5N5, charge 0; SMILES Nc1ncnc2[nH]cnc12
- L-methionine [L-methionine zwitterion]: CHEBI:57844; formula C5H11NO2S, charge 0; SMILES CSCC[C@H]([NH3+])C(=O)[O-]
- 2 x H(+) [hydron]: CHEBI:15378; formula H, charge 1; SMILES [H+]
Reaction SMILES (left to right): *O[C@H]1[C@@H](O)[C@H](N2C=C(C[NH3+])C3=C2N=C(N)NC3=O)O[C@@H]1COP(*)(=O)[O-].C[S+](CC[C@H]([NH3+])C(=O)[O-])C[C@H]1O[C@@H](N2C=NC3=C2N=CN=C3N)[C@H](O)[C@@H]1O>>*O[C@H]1[C@@H](O)[C@H](N2C=C(CN[C@@H]3[C@@H](O)[C@@H](O)[C@@H]4O[C@H]34)C3=C2N=C(N)NC3=O)O[C@@H]1COP(*)(=O)[O-].NC1=C2N=CNC2=NC=N1.CSCC[C@H]([NH3+])C(=O)[O-].[H+].[H+]
Status: approved, chemically balanced.
Gene Ontology function: GO:0051075 S-adenosylmethionine:tRNA ribosyltransferase-isomerase activity
Cross-references: EcoCyc RXN0-1342; MetaCyc RXN0-1342

Enzymes curated in Swiss-Prot (536 proteins, 536 organisms):
- Escherichia coli (strain K12): queA, S-adenosylmethionine:tRNA ribosyltransferase-isomerase (P0A7F9; experimental; PMID:7849103)
- Acaryochloris marina (strain MBIC 11017): queA, S-adenosylmethionine:tRNA ribosyltransferase-isomerase (B0C0B9; by sequence model)
- Acetivibrio thermocellus (strain ATCC 27405 / DSM 1237 / JCM 9322 / NBRC 103400 / NCIMB 10682 / NRRL B-4536 / VPI 7372) (Clostridium thermocellum): queA, S-adenosylmethionine:tRNA ribosyltransferase-isomerase (A3DE14; by sequence model)
- Acidiphilium cryptum (strain JF-5): queA, S-adenosylmethionine:tRNA ribosyltransferase-isomerase (A5FY68; by sequence model)
- Acidithiobacillus ferrooxidans (strain ATCC 53993 / BNL-5-31) (Leptospirillum ferrooxidans (ATCC 53993)): queA, S-adenosylmethionine:tRNA ribosyltransferase-isomerase (B5EK09; by sequence model)
- Acidobacterium capsulatum (strain ATCC 51196 / DSM 11244 / BCRC 80197 / JCM 7670 / NBRC 15755 / NCIMB 13165 / 161): queA, S-adenosylmethionine:tRNA ribosyltransferase-isomerase (C1F7K8; by sequence model)
- Acinetobacter baumannii (strain AB0057): queA, S-adenosylmethionine:tRNA ribosyltransferase-isomerase (B7I973; by sequence model)
- Acinetobacter baumannii (strain AB307-0294): queA, S-adenosylmethionine:tRNA ribosyltransferase-isomerase (B7GWL7; by sequence model)
- Acinetobacter baumannii (strain ACICU): queA, S-adenosylmethionine:tRNA ribosyltransferase-isomerase (B2HYN4; by sequence model)
- Acinetobacter baumannii (strain ATCC 17978 / DSM 105126 / CIP 53.77 / LMG 1025 / NCDC KC755 / 5377): queA, S-adenosylmethionine:tRNA ribosyltransferase-isomerase (A3M8S1; by sequence model)
- Acinetobacter baumannii (strain AYE): queA, S-adenosylmethionine:tRNA ribosyltransferase-isomerase (B0V628; by sequence model)
- Acinetobacter baumannii (strain SDF): queA, S-adenosylmethionine:tRNA ribosyltransferase-isomerase (B0VRB1; by sequence model)
- Acinetobacter baylyi (strain ATCC 33305 / BD413 / ADP1): queA, S-adenosylmethionine:tRNA ribosyltransferase-isomerase (Q6FEJ3; by sequence model)
- Actinobacillus pleuropneumoniae serotype 3 (strain JL03): queA, S-adenosylmethionine:tRNA ribosyltransferase-isomerase (B0BP45; by sequence model)
- Actinobacillus pleuropneumoniae serotype 5b (strain L20): queA, S-adenosylmethionine:tRNA ribosyltransferase-isomerase (A3N0C7; by sequence model)
- Actinobacillus pleuropneumoniae serotype 7 (strain AP76): queA, S-adenosylmethionine:tRNA ribosyltransferase-isomerase (B3GXL9; by sequence model)
- Aeromonas hydrophila subsp. hydrophila (strain ATCC 7966 / DSM 30187 / BCRC 13018 / CCUG 14551 / JCM 1027 / KCTC 2358 / NCIMB 9240 / NCTC 8049): queA, S-adenosylmethionine:tRNA ribosyltransferase-isomerase (A0KJ19; by sequence model)
- Aeromonas salmonicida (strain A449): queA, S-adenosylmethionine:tRNA ribosyltransferase-isomerase (A4SP27; by sequence model)
- Afipia carboxidovorans (strain ATCC 49405 / DSM 1227 / KCTC 32145 / OM5) (Oligotropha carboxidovorans): queA, S-adenosylmethionine:tRNA ribosyltransferase-isomerase (B6JFC2; by sequence model)
- Agrobacterium fabrum (strain C58 / ATCC 33970) (Agrobacterium tumefaciens (strain C58)): queA, S-adenosylmethionine:tRNA ribosyltransferase-isomerase (Q8UES7; by sequence model)
- Alcanivorax borkumensis (strain ATCC 700651 / DSM 11573 / NCIMB 13689 / SK2): queA, S-adenosylmethionine:tRNA ribosyltransferase-isomerase (Q0VSA0; by sequence model)
- Aliarcobacter butzleri (strain RM4018) (Arcobacter butzleri): queA, S-adenosylmethionine:tRNA ribosyltransferase-isomerase (A8EU90; by sequence model)
- Aliivibrio fischeri (strain ATCC 700601 / ES114) (Vibrio fischeri): queA, S-adenosylmethionine:tRNA ribosyltransferase-isomerase (Q5E3D1; by sequence model)
- Aliivibrio fischeri (strain MJ11) (Vibrio fischeri): queA, S-adenosylmethionine:tRNA ribosyltransferase-isomerase (B5F9Y4; by sequence model)
- Aliivibrio salmonicida (strain LFI1238) (Vibrio salmonicida (strain LFI1238)): queA, S-adenosylmethionine:tRNA ribosyltransferase-isomerase (B6EK66; by sequence model)
- Alkalilimnicola ehrlichii (strain ATCC BAA-1101 / DSM 17681 / MLHE-1): queA, S-adenosylmethionine:tRNA ribosyltransferase-isomerase (Q0A9C4; by sequence model)
- Alkaliphilus metalliredigens (strain QYMF): queA, S-adenosylmethionine:tRNA ribosyltransferase-isomerase (A6TQM7; by sequence model)
- Alteromonas mediterranea (strain DSM 17117 / CIP 110805 / LMG 28347 / Deep ecotype): queA, S-adenosylmethionine:tRNA ribosyltransferase-isomerase (B4RVF4; by sequence model)
- Amoebophilus asiaticus (strain 5a2): queA, S-adenosylmethionine:tRNA ribosyltransferase-isomerase (B3ESF6; by sequence model)
- Anaeromyxobacter dehalogenans (strain 2CP-C): queA, S-adenosylmethionine:tRNA ribosyltransferase-isomerase (Q2IKY3; by sequence model)
- Anaeromyxobacter dehalogenans (strain ATCC BAA-258 / DSM 21875 / 2CP-1): queA, S-adenosylmethionine:tRNA ribosyltransferase-isomerase (B8JH48; by sequence model)
- Anaeromyxobacter sp. (strain Fw109-5): queA, S-adenosylmethionine:tRNA ribosyltransferase-isomerase (A7H9Y1; by sequence model)
- Anaeromyxobacter sp. (strain K): queA, S-adenosylmethionine:tRNA ribosyltransferase-isomerase (B4UID2; by sequence model)
- Aquifex aeolicus (strain VF5): queA, S-adenosylmethionine:tRNA ribosyltransferase-isomerase (O67043; by sequence model)
- Aromatoleum aromaticum (strain DSM 19018 / LMG 30748 / EbN1) (Azoarcus sp. (strain EbN1)): queA, S-adenosylmethionine:tRNA ribosyltransferase-isomerase (Q5P721; by sequence model)
- Azoarcus olearius: queA, S-adenosylmethionine:tRNA ribosyltransferase-isomerase (A1K3X0; by sequence model)
- Azobacteroides pseudotrichonymphae genomovar. CFP2: queA, S-adenosylmethionine:tRNA ribosyltransferase-isomerase (B6YR69; by sequence model)
- Azorhizobium caulinodans (strain ATCC 43989 / DSM 5975 / JCM 20966 / LMG 6465 / NBRC 14845 / NCIMB 13405 / ORS 571): queA, S-adenosylmethionine:tRNA ribosyltransferase-isomerase (A8I5Q2; by sequence model)
- Azotobacter vinelandii (strain DJ / ATCC BAA-1303): queA, S-adenosylmethionine:tRNA ribosyltransferase-isomerase (C1DE77; by sequence model)
- Bacillus anthracis: queA, S-adenosylmethionine:tRNA ribosyltransferase-isomerase (Q81LH1; by sequence model)
- Bacillus anthracis (strain A0248): queA, S-adenosylmethionine:tRNA ribosyltransferase-isomerase (C3P9A5; by sequence model)
- Bacillus anthracis (strain CDC 684 / NRRL 3495): queA, S-adenosylmethionine:tRNA ribosyltransferase-isomerase (C3L6U7; by sequence model)
- Bacillus cereus (strain 03BB102): queA, S-adenosylmethionine:tRNA ribosyltransferase-isomerase (C1ESW2; by sequence model)
- Bacillus cereus (strain AH187): queA, S-adenosylmethionine:tRNA ribosyltransferase-isomerase (B7HQH7; by sequence model)
- Bacillus cereus (strain AH820): queA, S-adenosylmethionine:tRNA ribosyltransferase-isomerase (B7JQ04; by sequence model)
- Bacillus cereus (strain ATCC 10987 / NRS 248): queA, S-adenosylmethionine:tRNA ribosyltransferase-isomerase (Q730B3; by sequence model)
- Bacillus cereus (strain ATCC 14579 / DSM 31 / CCUG 7414 / JCM 2152 / NBRC 15305 / NCIMB 9373 / NCTC 2599 / NRRL B-3711): queA, S-adenosylmethionine:tRNA ribosyltransferase-isomerase (Q817W5; by sequence model)
- Bacillus cereus (strain B4264): queA, S-adenosylmethionine:tRNA ribosyltransferase-isomerase (B7HE52; by sequence model)
- Bacillus cereus (strain G9842): queA, S-adenosylmethionine:tRNA ribosyltransferase-isomerase (B7IIT0; by sequence model)
- Bacillus cereus (strain Q1): queA, S-adenosylmethionine:tRNA ribosyltransferase-isomerase (B9IYZ2; by sequence model)
- Bacillus cereus (strain ZK / E33L): queA, S-adenosylmethionine:tRNA ribosyltransferase-isomerase (Q634C6; by sequence model)
- Bacillus cytotoxicus (strain DSM 22905 / CIP 110041 / 391-98 / NVH 391-98): queA, S-adenosylmethionine:tRNA ribosyltransferase-isomerase (A7GTA0; by sequence model)
- Bacillus licheniformis (strain ATCC 14580 / DSM 13 / JCM 2505 / CCUG 7422 / NBRC 12200 / NCIMB 9375 / NCTC 10341 / NRRL NRS-1264 / Gibson 46): queA, S-adenosylmethionine:tRNA ribosyltransferase-isomerase (Q65GP8; by sequence model)
- Bacillus mycoides (strain KBAB4) (Bacillus weihenstephanensis): queA, S-adenosylmethionine:tRNA ribosyltransferase-isomerase (A9VIP4; by sequence model)
- Bacillus pumilus (strain SAFR-032): queA, S-adenosylmethionine:tRNA ribosyltransferase-isomerase (A8FFR0; by sequence model)
- Bacillus subtilis (strain 168): queA, S-adenosylmethionine:tRNA ribosyltransferase-isomerase (O32054; by sequence model)
- Bacillus thuringiensis subsp. konkukian (strain 97-27): queA, S-adenosylmethionine:tRNA ribosyltransferase-isomerase (Q6HDA8; by sequence model)
- Bacillus velezensis (strain DSM 23117 / BGSC 10A6 / LMG 26770 / FZB42) (Bacillus amyloliquefaciens subsp. plantarum): queA, S-adenosylmethionine:tRNA ribosyltransferase-isomerase (A7Z767; by sequence model)
- Bacteroides fragilis (strain ATCC 25285 / DSM 2151 / CCUG 4856 / JCM 11019 / LMG 10263 / NCTC 9343 / Onslow / VPI 2553 / EN-2): queA, S-adenosylmethionine:tRNA ribosyltransferase-isomerase (Q5LJ28; by sequence model)
- Bacteroides fragilis (strain YCH46): queA, S-adenosylmethionine:tRNA ribosyltransferase-isomerase (Q650L7; by sequence model)
- Baumannia cicadellinicola subsp. Homalodisca coagulata: queA, S-adenosylmethionine:tRNA ribosyltransferase-isomerase (Q1LSP1; by sequence model)
- Beijerinckia indica subsp. indica (strain ATCC 9039 / DSM 1715 / NCIMB 8712): queA, S-adenosylmethionine:tRNA ribosyltransferase-isomerase (B2IHG4; by sequence model)
- Blochmanniella floridana: queA, S-adenosylmethionine:tRNA ribosyltransferase-isomerase (Q7VQB2; by sequence model)
- Bordetella bronchiseptica (strain ATCC BAA-588 / NCTC 13252 / RB50) (Alcaligenes bronchisepticus): queA, S-adenosylmethionine:tRNA ribosyltransferase-isomerase (Q7WMM7; by sequence model)
- Bordetella parapertussis (strain 12822 / ATCC BAA-587 / NCTC 13253): queA, S-adenosylmethionine:tRNA ribosyltransferase-isomerase (Q7WB60; by sequence model)
- Bordetella pertussis (strain Tohama I / ATCC BAA-589 / NCTC 13251): queA, S-adenosylmethionine:tRNA ribosyltransferase-isomerase (Q7VZ81; by sequence model)
- Borrelia garinii subsp. bavariensis (strain ATCC BAA-2496 / DSM 23469 / PBi) (Borreliella bavariensis): queA, S-adenosylmethionine:tRNA ribosyltransferase-isomerase (Q662Z1; by sequence model)
- Borreliella afzelii (strain PKo) (Borrelia afzelii): queA, S-adenosylmethionine:tRNA ribosyltransferase-isomerase (Q0SPE3; by sequence model)
- Borreliella burgdorferi (strain ATCC 35210 / DSM 4680 / CIP 102532 / B31) (Borrelia burgdorferi): queA, S-adenosylmethionine:tRNA ribosyltransferase-isomerase (O51053; by sequence model)
- Bradyrhizobium diazoefficiens (strain JCM 10833 / BCRC 13528 / IAM 13628 / NBRC 14792 / USDA 110): queA, S-adenosylmethionine:tRNA ribosyltransferase-isomerase (Q89L59; by sequence model)
- Bradyrhizobium sp. (strain BTAi1 / ATCC BAA-1182): queA, S-adenosylmethionine:tRNA ribosyltransferase-isomerase (A5EJR4; by sequence model)
- Bradyrhizobium sp. (strain ORS 278): queA, S-adenosylmethionine:tRNA ribosyltransferase-isomerase (A4YV19; by sequence model)
- Brevibacillus brevis (strain 47 / JCM 6285 / NBRC 100599): queA, S-adenosylmethionine:tRNA ribosyltransferase-isomerase (C0ZAN8; by sequence model)
- Brucella abortus (strain 2308): queA, S-adenosylmethionine:tRNA ribosyltransferase-isomerase (Q2YPY7; by sequence model)
- Brucella abortus (strain S19): queA, S-adenosylmethionine:tRNA ribosyltransferase-isomerase (B2S5U5; by sequence model)
- Brucella abortus biovar 1 (strain 9-941): queA, S-adenosylmethionine:tRNA ribosyltransferase-isomerase (Q57D45; by sequence model)
- Brucella anthropi (strain ATCC 49188 / DSM 6882 / CCUG 24695 / JCM 21032 / LMG 3331 / NBRC 15819 / NCTC 12168 / Alc 37) (Ochrobactrum anthropi): queA, S-adenosylmethionine:tRNA ribosyltransferase-isomerase (A6X0Y9; by sequence model)
- Brucella canis (strain ATCC 23365 / NCTC 10854 / RM-666): queA, S-adenosylmethionine:tRNA ribosyltransferase-isomerase (A9M5A4; by sequence model)
- Brucella melitensis biotype 1 (strain ATCC 23456 / CCUG 17765 / NCTC 10094 / 16M): queA, S-adenosylmethionine:tRNA ribosyltransferase-isomerase (P65948; by sequence model)
- Brucella melitensis biotype 2 (strain ATCC 23457): queA, S-adenosylmethionine:tRNA ribosyltransferase-isomerase (C0RJ65; by sequence model)
- Brucella ovis (strain ATCC 25840 / 63/290 / NCTC 10512): queA, S-adenosylmethionine:tRNA ribosyltransferase-isomerase (A5VQL9; by sequence model)
- Brucella suis (strain ATCC 23445 / NCTC 10510): queA, S-adenosylmethionine:tRNA ribosyltransferase-isomerase (B0CGP2; by sequence model)
- Brucella suis biovar 1 (strain 1330): queA, S-adenosylmethionine:tRNA ribosyltransferase-isomerase (P65949; by sequence model)
- Buchnera aphidicola subsp. Acyrthosiphon pisum (strain 5A): queA, S-adenosylmethionine:tRNA ribosyltransferase-isomerase (B8D8T3; by sequence model)
- Buchnera aphidicola subsp. Acyrthosiphon pisum (strain APS) (Acyrthosiphon pisum symbiotic bacterium): queA, S-adenosylmethionine:tRNA ribosyltransferase-isomerase (P57232; by sequence model)
- Buchnera aphidicola subsp. Acyrthosiphon pisum (strain Tuc7): queA, S-adenosylmethionine:tRNA ribosyltransferase-isomerase (B8D737; by sequence model)
- Buchnera aphidicola subsp. Schizaphis graminum (strain Sg): queA, S-adenosylmethionine:tRNA ribosyltransferase-isomerase (Q8KA10; by sequence model)
- Burkholderia ambifaria (strain ATCC BAA-244 / DSM 16087 / CCUG 44356 / LMG 19182 / AMMD) (Burkholderia cepacia (strain AMMD)): queA, S-adenosylmethionine:tRNA ribosyltransferase-isomerase (Q0BI51; by sequence model)
- Burkholderia ambifaria (strain MC40-6): queA, S-adenosylmethionine:tRNA ribosyltransferase-isomerase (B1YTH0; by sequence model)
- Burkholderia cenocepacia (strain ATCC BAA-245 / DSM 16553 / LMG 16656 / NCTC 13227 / J2315 / CF5610) (Burkholderia cepacia (strain J2315)): queA, S-adenosylmethionine:tRNA ribosyltransferase-isomerase (B4EE24; by sequence model)
- Burkholderia cenocepacia (strain HI2424): queA, S-adenosylmethionine:tRNA ribosyltransferase-isomerase (A0K4P9; by sequence model)
- Burkholderia lata (strain ATCC 17760 / DSM 23089 / LMG 22485 / NCIMB 9086 / R18194 / 383): queA, S-adenosylmethionine:tRNA ribosyltransferase-isomerase (Q39JF4; by sequence model)
- Burkholderia mallei (strain ATCC 23344): queA, S-adenosylmethionine:tRNA ribosyltransferase-isomerase (Q62H77; by sequence model)
- Burkholderia mallei (strain NCTC 10229): queA, S-adenosylmethionine:tRNA ribosyltransferase-isomerase (A2S5D2; by sequence model)
- Burkholderia mallei (strain NCTC 10247): queA, S-adenosylmethionine:tRNA ribosyltransferase-isomerase (A3MPB4; by sequence model)
- Burkholderia mallei (strain SAVP1): queA, S-adenosylmethionine:tRNA ribosyltransferase-isomerase (A1V0A3; by sequence model)
- Burkholderia orbicola (strain AU 1054): queA, S-adenosylmethionine:tRNA ribosyltransferase-isomerase (Q1BZ02; by sequence model)
- Burkholderia orbicola (strain MC0-3): queA, S-adenosylmethionine:tRNA ribosyltransferase-isomerase (B1JVY9; by sequence model)
- Burkholderia pseudomallei (strain 1106a): queA, S-adenosylmethionine:tRNA ribosyltransferase-isomerase (A3NZ26; by sequence model)
- Burkholderia pseudomallei (strain 1710b): queA, S-adenosylmethionine:tRNA ribosyltransferase-isomerase (Q3JNW2; by sequence model)
- Burkholderia pseudomallei (strain 668): queA, S-adenosylmethionine:tRNA ribosyltransferase-isomerase (A3NDB6; by sequence model)
- Burkholderia pseudomallei (strain K96243): queA, S-adenosylmethionine:tRNA ribosyltransferase-isomerase (Q63R06; by sequence model)
- Burkholderia vietnamiensis (strain G4 / LMG 22486) (Burkholderia cepacia (strain R1808)): queA, S-adenosylmethionine:tRNA ribosyltransferase-isomerase (A4JBP3; by sequence model)
- Caldanaerobacter subterraneus subsp. tengcongensis (strain DSM 15242 / JCM 11007 / NBRC 100824 / MB4) (Thermoanaerobacter tengcongensis): queA, S-adenosylmethionine:tRNA ribosyltransferase-isomerase (Q8RAN0; by sequence model)
- Campylobacter concisus (strain 13826): queA, S-adenosylmethionine:tRNA ribosyltransferase-isomerase (A8Z6M6; by sequence model)
- Campylobacter fetus subsp. fetus (strain 82-40): queA, S-adenosylmethionine:tRNA ribosyltransferase-isomerase (A0RPZ6; by sequence model)
- Campylobacter jejuni (strain RM1221): queA, S-adenosylmethionine:tRNA ribosyltransferase-isomerase (Q5HVJ3; by sequence model)
- Campylobacter jejuni subsp. jejuni serotype O:2 (strain ATCC 700819 / NCTC 11168): queA, S-adenosylmethionine:tRNA ribosyltransferase-isomerase (Q9PHT9; by sequence model)
- Campylobacter jejuni subsp. jejuni serotype O:23/36 (strain 81-176): queA, S-adenosylmethionine:tRNA ribosyltransferase-isomerase (A1VYT7; by sequence model)
- Campylobacter jejuni subsp. jejuni serotype O:6 (strain 81116 / NCTC 11828): queA, S-adenosylmethionine:tRNA ribosyltransferase-isomerase (A8FL01; by sequence model)
- Carboxydothermus hydrogenoformans (strain ATCC BAA-161 / DSM 6008 / Z-2901): queA, S-adenosylmethionine:tRNA ribosyltransferase-isomerase (Q3ABY6; by sequence model)
- Caulobacter sp. (strain K31): queA, S-adenosylmethionine:tRNA ribosyltransferase-isomerase (B0T8H5; by sequence model)
- Caulobacter vibrioides (strain ATCC 19089 / CIP 103742 / CB 15) (Caulobacter crescentus): queA, S-adenosylmethionine:tRNA ribosyltransferase-isomerase (Q9A7Y2; by sequence model)
- Caulobacter vibrioides (strain NA1000 / CB15N) (Caulobacter crescentus): queA, S-adenosylmethionine:tRNA ribosyltransferase-isomerase (B8GVF3; by sequence model)
- Cereibacter sphaeroides (strain ATCC 17023 / DSM 158 / JCM 6121 / CCUG 31486 / LMG 2827 / NBRC 12203 / NCIMB 8253 / ATH 2.4.1.) (Rhodobacter sphaeroides): queA, S-adenosylmethionine:tRNA ribosyltransferase-isomerase (Q3J252; by sequence model)
- Cereibacter sphaeroides (strain ATCC 17025 / ATH 2.4.3) (Rhodobacter sphaeroides): queA, S-adenosylmethionine:tRNA ribosyltransferase-isomerase (A4WTM7; by sequence model)
- Cereibacter sphaeroides (strain ATCC 17029 / ATH 2.4.9) (Rhodobacter sphaeroides): queA, S-adenosylmethionine:tRNA ribosyltransferase-isomerase (A3PK61; by sequence model)
- Cereibacter sphaeroides (strain KD131 / KCTC 12085) (Rhodobacter sphaeroides): queA, S-adenosylmethionine:tRNA ribosyltransferase-isomerase (B9KT07; by sequence model)
- Chelativorans sp. (strain BNC1): queA, S-adenosylmethionine:tRNA ribosyltransferase-isomerase (Q11IH4; by sequence model)
- Chlorobaculum parvum (strain DSM 263 / NCIMB 8327) (Chlorobium vibrioforme subsp. thiosulfatophilum): queA, S-adenosylmethionine:tRNA ribosyltransferase-isomerase (B3QPI5; by sequence model)
- Chlorobaculum tepidum (strain ATCC 49652 / DSM 12025 / NBRC 103806 / TLS) (Chlorobium tepidum): queA, S-adenosylmethionine:tRNA ribosyltransferase-isomerase (Q8KEY7; by sequence model)
- Chlorobium chlorochromatii (strain CaD3): queA, S-adenosylmethionine:tRNA ribosyltransferase-isomerase (Q3AR26; by sequence model)
- Chlorobium limicola (strain DSM 245 / NBRC 103803 / 6330): queA, S-adenosylmethionine:tRNA ribosyltransferase-isomerase (B3EGG9; by sequence model)
- Chlorobium luteolum (strain DSM 273 / BCRC 81028 / 2530) (Pelodictyon luteolum): queA, S-adenosylmethionine:tRNA ribosyltransferase-isomerase (Q3B5E2; by sequence model)
- Chlorobium phaeobacteroides (strain DSM 266 / SMG 266 / 2430): queA, S-adenosylmethionine:tRNA ribosyltransferase-isomerase (A1BEM6; by sequence model)
- Chlorobium phaeovibrioides (strain DSM 265 / 1930) (Prosthecochloris vibrioformis (strain DSM 265)): queA, S-adenosylmethionine:tRNA ribosyltransferase-isomerase (A4SDR0; by sequence model)
- Chloroherpeton thalassium (strain ATCC 35110 / GB-78): queA, S-adenosylmethionine:tRNA ribosyltransferase-isomerase (B3QXK9; by sequence model)
- Chromobacterium violaceum (strain ATCC 12472 / DSM 30191 / JCM 1249 / CCUG 213 / NBRC 12614 / NCIMB 9131 / NCTC 9757 / MK): queA, S-adenosylmethionine:tRNA ribosyltransferase-isomerase (Q7NZD4; by sequence model)
- Chromohalobacter israelensis (strain ATCC BAA-138 / DSM 3043 / CIP 106854 / NCIMB 13768 / 1H11) (Chromohalobacter salexigens): queA, S-adenosylmethionine:tRNA ribosyltransferase-isomerase (Q1QTN0; by sequence model)
- Citrifermentans bemidjiense (strain ATCC BAA-1014 / DSM 16622 / JCM 12645 / Bem) (Geobacter bemidjiensis): queA, S-adenosylmethionine:tRNA ribosyltransferase-isomerase (B5EFX9; by sequence model)
- Citrobacter koseri (strain ATCC BAA-895 / CDC 4225-83 / SGSC4696): queA, S-adenosylmethionine:tRNA ribosyltransferase-isomerase (A8AK49; by sequence model)
- Clostridioides difficile (strain 630) (Peptoclostridium difficile): queA, S-adenosylmethionine:tRNA ribosyltransferase-isomerase (Q183N9; by sequence model)
- Clostridium acetobutylicum (strain ATCC 824 / DSM 792 / JCM 1419 / IAM 19013 / LMG 5710 / NBRC 13948 / NRRL B-527 / VKM B-1787 / 2291 / W): queA, S-adenosylmethionine:tRNA ribosyltransferase-isomerase (Q97GT2; by sequence model)
- Clostridium beijerinckii (strain ATCC 51743 / NCIMB 8052) (Clostridium acetobutylicum): queA, S-adenosylmethionine:tRNA ribosyltransferase-isomerase (A6LTM8; by sequence model)
- Clostridium botulinum (strain 657 / Type Ba4): queA, S-adenosylmethionine:tRNA ribosyltransferase-isomerase (C3KTD1; by sequence model)
- Clostridium botulinum (strain ATCC 19397 / Type A): queA, S-adenosylmethionine:tRNA ribosyltransferase-isomerase (A7FY18; by sequence model)
- Clostridium botulinum (strain Alaska E43 / Type E3): queA, S-adenosylmethionine:tRNA ribosyltransferase-isomerase (B2V339; by sequence model)
- Clostridium botulinum (strain Eklund 17B / Type B): queA, S-adenosylmethionine:tRNA ribosyltransferase-isomerase (B2TMZ3; by sequence model)
- Clostridium botulinum (strain Hall / ATCC 3502 / NCTC 13319 / Type A): queA, S-adenosylmethionine:tRNA ribosyltransferase-isomerase (A5I6F0; by sequence model)
- Clostridium botulinum (strain Kyoto / Type A2): queA, S-adenosylmethionine:tRNA ribosyltransferase-isomerase (C1FKG0; by sequence model)
- Clostridium botulinum (strain Langeland / NCTC 10281 / Type F): queA, S-adenosylmethionine:tRNA ribosyltransferase-isomerase (A7GHT7; by sequence model)
- Clostridium botulinum (strain Loch Maree / Type A3): queA, S-adenosylmethionine:tRNA ribosyltransferase-isomerase (B1L0B1; by sequence model)
- Clostridium botulinum (strain Okra / Type B1): queA, S-adenosylmethionine:tRNA ribosyltransferase-isomerase (B1IMF2; by sequence model)
- Clostridium kluyveri (strain ATCC 8527 / DSM 555 / NBRC 12016 / NCIMB 10680 / K1): queA, S-adenosylmethionine:tRNA ribosyltransferase-isomerase (A5N205; by sequence model)
- Clostridium kluyveri (strain NBRC 12016): queA, S-adenosylmethionine:tRNA ribosyltransferase-isomerase (B9E5Q7; by sequence model)
- Clostridium perfringens (strain 13 / Type A): queA, S-adenosylmethionine:tRNA ribosyltransferase-isomerase (Q8XJ15; by sequence model)
- Clostridium perfringens (strain ATCC 13124 / DSM 756 / JCM 1290 / NCIMB 6125 / NCTC 8237 / Type A): queA, S-adenosylmethionine:tRNA ribosyltransferase-isomerase (Q0TP14; by sequence model)
- Clostridium perfringens (strain SM101 / Type A): queA, S-adenosylmethionine:tRNA ribosyltransferase-isomerase (Q0SRN4; by sequence model)
- Clostridium tetani (strain Massachusetts / E88): queA, S-adenosylmethionine:tRNA ribosyltransferase-isomerase (Q891Z9; by sequence model)
- Colwellia psychrerythraea (strain 34H / ATCC BAA-681) (Vibrio psychroerythus): queA, S-adenosylmethionine:tRNA ribosyltransferase-isomerase (Q487A3; by sequence model)
- Coxiella burnetii (strain CbuG_Q212) (Coxiella burnetii (strain Q212)): queA, S-adenosylmethionine:tRNA ribosyltransferase-isomerase (B6IZS2; by sequence model)
- Coxiella burnetii (strain CbuK_Q154) (Coxiella burnetii (strain Q154)): queA, S-adenosylmethionine:tRNA ribosyltransferase-isomerase (B6J7L9; by sequence model)
- Coxiella burnetii (strain Dugway 5J108-111): queA, S-adenosylmethionine:tRNA ribosyltransferase-isomerase (A9KFQ4; by sequence model)
- Coxiella burnetii (strain RSA 331 / Henzerling II): queA, S-adenosylmethionine:tRNA ribosyltransferase-isomerase (A9NDS1; by sequence model)
- Coxiella burnetii (strain RSA 493 / Nine Mile phase I): queA, S-adenosylmethionine:tRNA ribosyltransferase-isomerase (Q83CC6; by sequence model)
- Cronobacter sakazakii (strain ATCC BAA-894) (Enterobacter sakazakii): queA, S-adenosylmethionine:tRNA ribosyltransferase-isomerase (A7MEL5; by sequence model)
- Cupriavidus metallidurans (strain ATCC 43123 / DSM 2839 / NBRC 102507 / CH34) (Ralstonia metallidurans): queA, S-adenosylmethionine:tRNA ribosyltransferase-isomerase (Q1LJ60; by sequence model)
- Cupriavidus necator (strain ATCC 17699 / DSM 428 / KCTC 22496 / NCIMB 10442 / H16 / Stanier 337) (Ralstonia eutropha): queA, S-adenosylmethionine:tRNA ribosyltransferase-isomerase (Q0K734; by sequence model)
- Cupriavidus pinatubonensis (strain JMP 134 / LMG 1197) (Cupriavidus necator (strain JMP 134)): queA, S-adenosylmethionine:tRNA ribosyltransferase-isomerase (Q46XG5; by sequence model)
- Cupriavidus taiwanensis (strain DSM 17343 / BCRC 17206 / CCUG 44338 / CIP 107171 / LMG 19424 / R1) (Ralstonia taiwanensis (strain LMG 19424)): queA, S-adenosylmethionine:tRNA ribosyltransferase-isomerase (B3R6J3; by sequence model)
- Cytophaga hutchinsonii (strain ATCC 33406 / DSM 1761 / CIP 103989 / NBRC 15051 / NCIMB 9469 / D465): queA, S-adenosylmethionine:tRNA ribosyltransferase-isomerase (Q11QL8; by sequence model)
- Dechloromonas aromatica (strain RCB): queA, S-adenosylmethionine:tRNA ribosyltransferase-isomerase (Q47AX4; by sequence model)
- Dehalococcoides mccartyi (strain ATCC BAA-2100 / JCM 16839 / KCTC 5957 / BAV1): queA, S-adenosylmethionine:tRNA ribosyltransferase-isomerase (A5FR63; by sequence model)
- Dehalococcoides mccartyi (strain ATCC BAA-2266 / KCTC 15142 / 195) (Dehalococcoides ethenogenes (strain 195)): queA, S-adenosylmethionine:tRNA ribosyltransferase-isomerase (Q3Z8C1; by sequence model)
- Dehalococcoides mccartyi (strain CBDB1): queA, S-adenosylmethionine:tRNA ribosyltransferase-isomerase (Q3ZXG6; by sequence model)
- Deinococcus radiodurans (strain ATCC 13939 / DSM 20539 / JCM 16871 / CCUG 27074 / LMG 4051 / NBRC 15346 / NCIMB 9279 / VKM B-1422 / R1): queA, S-adenosylmethionine:tRNA ribosyltransferase-isomerase (Q9RU19; by sequence model)
- Desulfitobacterium hafniense (strain DSM 10664 / DCB-2): queA, S-adenosylmethionine:tRNA ribosyltransferase-isomerase (B8FQV3; by sequence model)
- Desulfitobacterium hafniense (strain Y51): queA, S-adenosylmethionine:tRNA ribosyltransferase-isomerase (Q24UN9; by sequence model)
- Desulforamulus reducens (strain ATCC BAA-1160 / DSM 100696 / MI-1) (Desulfotomaculum reducens): queA, S-adenosylmethionine:tRNA ribosyltransferase-isomerase (A4J540; by sequence model)
- Desulfotalea psychrophila (strain LSv54 / DSM 12343): queA, S-adenosylmethionine:tRNA ribosyltransferase-isomerase (Q6AJA8; by sequence model)
- Dichelobacter nodosus (strain VCS1703A): queA, S-adenosylmethionine:tRNA ribosyltransferase-isomerase (A5EWY6; by sequence model)
- Dinoroseobacter shibae (strain DSM 16493 / NCIMB 14021 / DFL 12): queA, S-adenosylmethionine:tRNA ribosyltransferase-isomerase (A8LI68; by sequence model)
- Ectopseudomonas mendocina (strain ymp) (Pseudomonas mendocina): queA, S-adenosylmethionine:tRNA ribosyltransferase-isomerase (A4XY53; by sequence model)
